Regulated operon: aroK
Organism: Bacillus subtilis 168
Source: DBTBS 4.1

Genes
Genes Synonyms Direction Genome position Function COG ID
aroK aroI + 340025..340585 COG0703E

Operon evidence: Northern blotting; upstream and downstream gene are on the opposite strand
Reference: BSORF

Promoters

No Data

Terminator

Terminator sequence Absolute position Position from stop codon Free energy [kcal/mol] Downstream of
AAAAAGCCGTGCGCAGCGCACGGCTTTTTTTATCGTTTT
     >>>>>>>>   <<<<<<<<
340589..340607
4..22
-16.2
aroK
